solute carrier family 5 (low affinity sodium-glucose cotransporter), member 4
KEGG ortholog K14384
Symbol: SLC5A4, SGLT3

Functional classification
KEGG Orthology (KO) > Brite Hierarchies > Protein families: signaling and cellular processes > Transporters
Transporters > Solute carrier family (SLC) > SLC5: Sodium glucose cotransporter

Genes in model organisms
Homo sapiens (human): SLC5A4
Mus musculus (house mouse): Slc5a4a, Slc5a4b
Rattus norvegicus (rat): Slc5a4, Slc5a4b

Cross-references
TC: 2.A.21.3.4

References
Wright EM. Glucose transport families SLC5 and SLC50. Mol Aspects Med 34:183-96 (2013) doi:10.1016/j.mam.2012.11.002
